ori (ZFIN:ZDB-GENE-070117-2239)
GO-CAM causal activity model. Organism: Danio rerio.

Annotated activities:
- ZDB-GENE-070117-2239 acts causally upstream of or within central nervous system maturation [PMID 9007242]